Regulon: PaaR regulon
Species: Arthrobacter sp. FB24
Database: RegPrecise 3
Biological process: Phenylacetic acid degradation
Effector: Phenylacetyl-CoA
Regulator family: TetR
Regulator locus tag: Arth_3248
Regulog: PaaR - Actinobacteria
Regulator type: Transcription factor
Regulation mode: repressor
Size: 14 genes in 6 operons
Method: comparative genomics reconstruction; positions are relative to the first gene's start codon

Regulated operons:
- paaI-paaK. Site: ACCTAATGAACATTCGGTAAAT at -42 (score 5.3). Genes: paaI (Arth_3246): Phenylacetic acid degradation protein PaaI, thioesterase; paaK (Arth_3247): Phenylacetate-coenzyme A ligase (EC 6.2.1.30).
- paaT. Site: ACTGACCGTTCGATCGGTAATT at -87 (score 5.5). Genes: paaT (Arth_2568): Predicted phylacetic acid transporter PaaT.
- paaA-paaB-paaC-paaD-paaE-paaG. Site: CCTGAACGAACGGTCGGTAATT at -49 (score 5.9). Genes: paaA (Arth_3218): Phenylacetate-CoA oxygenase, PaaA subunit; paaB (Arth_3217): Phenylacetate-CoA oxygenase, PaaB subunit; paaC (Arth_3216): Phenylacetate-CoA oxygenase, PaaC subunit; paaD (Arth_3215): Phenylacetate-CoA oxygenase, PaaD subunit; paaE (Arth_3214): Probable phenylacetic acid degradation NADH oxidoreductase paaE (EC 1.-.-.-); paaG (Arth_3213): Enoyl-CoA hydratase (EC 4.2.1.17).
- paaZ. Site: TATTACCGAACGGACGGTCAGT at -72 (score 6). Genes: paaZ (Arth_3255): Aldehyde dehydrogenase (EC 1.2.1.3), PaaZ.
- paaJ-paaF-paaH. Site: ATAGAACGAACGGTCGGTAAAT at -83 (score 5.4). Genes: paaJ (Arth_3268): Beta-ketoadipyl CoA thiolase (EC 2.3.1.-); paaF (Arth_3267): Enoyl-CoA hydratase (EC 4.2.1.17); paaH (Arth_3266): 3-hydroxybutyryl-CoA dehydrogenase (EC 1.1.1.157).
- paaY. Site: ACTGACCGTCCGTTCGGTAATA at -128 (score 5.5). Genes: paaY (Arth_3256): thioesterase superfamily protein.
